O,O-diethyl O-3,5,6-trichloro-2-pyridyl phosphate
Caenorhabditis elegans, Comparative Toxicogenomics Database, MeSH C009618

Effects on cell and tissue processes:
- O,O-diethyl O-3,5,6-trichloro-2-pyridyl phosphate results in decreased neurogenesis, in Dopaminergic Neurons (PMID 36269219)
- O,O-diethyl O-3,5,6-trichloro-2-pyridyl phosphate results in increased neuron death, in Dopaminergic Neurons (PMID 36269219)
